NFKB signalling during chondrogenesis in endochondral ossification
Role of the NF-kB signalling pathway in heterotopic ossification: biological and therapeutic significance. Fangzhou Liu, et al. Cell Commun Signal. 2024;22(NA). PMC10910758, F4

Schematic of NF-κB signalling during chondrogenesis in endochondral ossification. A General scheme of chondrogenesis and related molecules and signalling pathways. I. Condensation: MSC condenses into proliferating chondrocytes. TGF-β and BMP signalling regulate this stage, with BMP positively modulating NF-κB signalling. II. Proliferation and Differentiation: Proliferating chondrocytes transition to prehypertrophic chondrocytes. BMP and IGF-1/GH positively regulate NF-κB signalling, while RSPO2 counteracts it, with reduced expression during this stage. III. Terminal Differentiation: Prehypertrophic chondrocytes mature into hypertrophic chondrocytes. BMP and Wnt signalling positively regulate NF-κB signalling, while RSPO2 antagonizes it. Sox9 expression is regulated by NF-κB and is present in proliferating chondrocytes but suppresses their differentiation into prehypertrophic chondrocytes and is absent in the final maturation stage. B Detailed molecular mechanism of NF-κB regulation during chondrogenesis. Inflammatory macrophage-derived IL-1β and growth factors (IGF-1, GH, BMP2) activate PI3K/AKT signalling. PI3K converts phosphatidylinositol - 4,5 - bisphosphate (PIP2) into phosphatidylinositol [3–5]-trisphosphate (PIP3), activating AKT via mTORC2 and pyruvate dehydrogenase kinase 1 (PDK1). mTORC1 signalling may also stimulate NF-κB-65. Active P50/P65 translocates to the nucleus, inducing Sox9 promoter activity, chondrogenic gene expression, and B-cell lymphoma-extra large (Bcl-XL) expression for chondrocyte survival, proliferation, and differentiation. Mechanical overload stimulates Rac1, activating NF-κB signalling to promote RSPO2 expression, which inhibits chondrogenesis (Created with BioRender.com)

Text mining of the figure suggests these Homo sapiens genes: MSC, BMP7, BMP4, BMP2, RAC1, RSPO2, IGF1, SOX9, RUNX2, PDK1
